Organism: Homo sapiens

Regulation collected from pathway and interaction resources:
EGFR (Epidermal growth factor receptor) activates [this gene product] [BEL-Large-Corpus, BioGRID, CancerCellMap, Cui2007, HINT, HPRD, HPRD-phos, IntAct, LMPID, Li2012, Lit-BM-17, NetPath, PhosphoPoint, PhosphoSite, REACH, RLIMS-P, SIGNOR, SPIKE, Wang, iPTMnet, phosphoELM; PMID 11239464, 12604776, 15383614, 15465819, 15735736, 16105874, 16923119, 16969069, 17545148, 17995934, 18255265, 18316398, 18319245, 19531499, 19578043, 19947936, 20562913, 21772844, 22394513, 22591401, 23158001, 23457600, 23897813, 25521828, 26177020, 27903975, 28198003, 28541302, 29629558, 31182136, 32714745, 32904620, 33323455, 34609770, 9121472, 8662998, 10428778, 10635327, 15657067, 15677445, 15962011, 16729043, 18273061, 20308550, 20877636, 22266821, 23799367, 27059931, 28791635, 31120930, 32114396, 33617900, 33627783, 36948698, 7478580, 7592693, 7657591, 10092522, 10799548, 11994282, 15556646, 16497976, 17389395, 9890970, 8798643, 10829062, 10934191, 11997497, 12522270, 9102067, 9525940, 15737992, 10086340, 11370743, 11408594, 12061819, 12593795, 12734385, 12803489, 14505571, 14627991, 15107835, 15117950, 15159412, 15210722, 15282549, 15668240, 16246327, 16849543, 17182860, 17242169, 17486068, 17880946, 17971399, 18271526, 18508924, 19155296, 19225046, 19713535, 19836242, 20124286, 20940296, 22203672, 22833562, 22976291, 23153581, 23175185, 23418353, 23774213, 24714105, 24797263, 25140053, 25872741, 26055326, 7782294, 9130710, 9756944, 11448952, 15212693, 15951569, 25301722, 29920512, 11823423, 16829981, 16713569]
GRB2 (Growth factor receptor-bound protein 2) activates [this gene product] [Adhesome, BioGRID, Cui2007, DIP, DOMINO, ELM, HINT, HPRD, IntAct, LMPID, Lit-BM-17, NetPath, SIGNOR, SPIKE, Wang; PMID 10025673, 10086340, 10204582, 10570290, 10829062, 11823423, 11964172, 11997436, 12839496, 12941616, 15210722, 15677445, 16906159, 17072306, 17094785, 17372273, 17971399, 18273061, 19380743, 20124286, 20936779, 23799367, 7642581, 7791764, 8083187, 8621719, 8695851, 8943292, 8950973, 8995358, 9108392, 9129019, 9174058, 9178909, 9233773, 9234717, 9242692, 9311917, 9367879, 9434624, 9461587, 9541596, 9590251, 9716598, 9851874, 9872323, 8649804, 11314042, 10521482, 11399323, 11792427, 14725908, 15782196, 21706016, 33961781, 8626404, 8647120, 8662998, 8824292, 8900205, 11133830, 169092, 8063801, 8621483, 8995445, 9108316, 917890, 9295052, 98621719, 25814554, 7592693, 11263968, 17944804, 19836242, 25036637, 25872741, 7537740, 9092538, 9259313, 17904548, 19531499, 16713569]
PIK3R1 (Phosphatidylinositol 3-kinase regulatory subunit alpha) acts on [this gene product] [BioGRID, CancerCellMap, Cellinker, DIP, DOMINO, HINT, HPRD, IntAct, Lit-BM-17, NetPath, SPIKE, Wang; PMID 10620516, 11030146, 11087752, 8695807, 8702998, 8995243, 9414268, 9092574, 24113870, 9178909, 15556646, 16219545, 10918571, 11944898, 14530346, 15581361, 16135792, 16982329, 7642581, 8612729, 8621719, 8662998, 8941725, 9160881, 9174058, 9259313, 9890943, 9890970, 11133830, 9234717, 10025673, 10358153, 11042121, 11157475, 11418612, 11994282, 15107835, 16289966, 17237826, 18374639, 19190244, 19380743, 19861161, 21203488, 25814554, 7791764, 8896416, 9092538, 9461587, 9541596, 9918857, 9988765, 11406619, 19531499, 8995358, 16713569]
FYN (Tyrosine-protein kinase Fyn) activates [this gene product] [Adhesome, BioGRID, DOMINO, HINT, HPRD, HPRD-phos, IntAct, Kinexus, LMPID, Lit-BM-17, NetPath, NetworKIN, PhosphoNetworks, PhosphoPoint, PhosphoSite, REACH, RLIMS-P, SIGNOR, SPIKE, Sparser, Wang, iPTMnet, phosphoELM; PMID 10592173, 10629042, 10829062, 12231245, 12244174, 12941616, 15556646, 17094785, 19734451, 7642581, 8551236, 8621719, 8995358, 9311917, 9535867, 9890970, 15208330, 10092522, 10799548, 11239464, 11994282, 7782294, 8626543, 8662998, 8900205, 10934191, 11997497, 12522270, 12604776, 17570479, 9102067, 9525940, 15737992, 15190072, 16503409, 25814554, 19860593, 19904769, 22880054, 16713569]
SYK (Tyrosine-protein kinase SYK) activates (majority of sources) or inhibits [this gene product] [Adhesome, BioGRID, DOMINO, HINT, HPRD, InnateDB, IntAct, Kinexus, LMPID, Li2012, Lit-BM-17, NetPath, PhosphoNetworks, PhosphoPoint, PhosphoSite, RLIMS-P, SPIKE, Sparser, Wang, iPTMnet, phosphoELM; PMID 10570266, 10617633, 11042121, 11331248, 11742985, 12435267, 15536084, 15556646, 15577829, 18273061, 19419964, 7721825, 8621719, 9857068, 31120930, 9535867, 10540342, 11133830, 10092522, 10799548, 10829062, 10934191, 11239464, 11994282, 11997497, 12522270, 12604776, 9102067, 9525940, 9890970, 15737992, 16289966, 12881521, 15922744, 9988765, 22880054, 10551821]
SRC (Proto-oncogene tyrosine-protein kinase Src) activates [this gene product] [Adhesome, BEL-Large-Corpus, BioGRID, Cui2007, DOMINO, HINT, HPRD, IntAct, Kinexus, LMPID, Li2012, Lit-BM-17, NetworKIN, PhosphoPoint, PhosphoSite, REACH, SPIKE, Sparser, Wang, dbPTM, iPTMnet, phosphoELM; PMID 10829062, 11994282, 12941616, 16636290, 17094785, 17141222, 18273061, 8621719, 8635998, 8849724, 9013636, 15135048, 18996392, 31120930, 7782294, 10092522, 10799548, 10934191, 11239464, 12522270, 12604776, 17570479, 9525940, 9890970, 11448952, 15737992, 19861161, 22203672, 25784557, 15212693, 23352614, 34019873, 16713569, 14739300]
SH3KBP1 (SH3 domain-containing kinase-binding protein 1) activates [this gene product] [Adhesome, BioGRID, CancerCellMap, DOMINO, ELM, HINT, HPRD, IntAct, LMPID, Lit-BM-17, NetPath, SIGNOR, SPIKE, Wang; PMID 10679202, 11071869, 11152963, 11894095, 11894096, 12135478, 12177062, 15090612, 15107835, 15456872, 15962011, 16407834, 17072306, 19268472, 20130058, 20711168, 25472714, 11067845, 12874286, 16228008, 14596919, 29589748, 33627783, 33961781, 12618476, 17306257, 17675467, 21830225, 22262777, 22833562, 24167568, 25036637, 16713569]
CRK (Adapter molecule crk) activates [this gene product] [Adhesome, BioGRID, DIP, ELM, HINT, HPRD, IntAct, Lit-BM-17, NetPath, SIGNOR, SPIKE, Wang; PMID 10962563, 12393469, 15581361, 15581362, 18835194, 19380743, 20697350, 8524328, 8621483, 8626543, 8943292, 9013636, 9129019, 9178909, 9367879, 9461587, 9617486, 11792427, 33961781, 36720192, 8626404, 8683103, 8710377, 8662998, 25814554, 16289966, 9416834, 9988765, 16713569]
ABL1 (Tyrosine-protein kinase ABL1) activates (majority of sources) or inhibits [this gene product] [Adhesome, BEL-Large-Corpus, DOMINO, HINT, HPRD, Kinexus, Li2012, Lit-BM-17, PhosphoPoint, PhosphoSite, SPIKE, Wang, dbPTM, iPTMnet, phosphoELM; PMID 10391678, 10829062, 11494134, 12475393, 14604282, 15556646, 16955467, 19380743, 19823681, 7925293, 14725908, 20675402, 8626543, 9174058, 9195915, 11239464, 11994282, 11997497, 12522270, 12604776, 9102067, 9525940, 9890970, 15212693, 20841568, 16713569, 17389395]
LCK (Tyrosine-protein kinase Lck) activates [this gene product] [BioGRID, DOMINO, HINT, HPRD, IntAct, NetPath, NetworKIN, PhosphoNetworks, PhosphoPoint, PhosphoSite, SPIKE, Wang, iPTMnet, phosphoELM; PMID 11904433, 7721825, 16107303, 34831026, 8621719, 8626543, 8900205, 11741956, 9178909, 10092522, 10799548, 10829062, 10934191, 11239464, 11994282, 11997497, 12522270, 12604776, 17570479, 9102067, 9525940, 9890970]
SPRY2 (Protein sprouty homolog 2) inhibits [this gene product] [BioGRID, HINT, HPRD, IntAct, LMPID, Lit-BM-17, NetPath, SPIKE, Wang; PMID 20461437, 20622121, 11053437, 12234920, 12593795, 12815057, 15962011, 16893902, 18273061, 20877636, 11983899, 12593796, 15004239, 16246327, 16479008, 17255109, 17974561, 20124286, 21596750]
ZAP70 (Tyrosine-protein kinase ZAP-70) acts on [this gene product] [BioGRID, DIP, HINT, HPRD, IntAct, LMPID, Li2012, Lit-BM-17, NetPath, PhosphoPoint, SPIKE, TCRcuration, Wang; PMID 10078535, 10779765, 9407100, 9988730, 22266821, 10966114, 29053960, 8798643, 10074432, 11133830, 15737992, 11353765, 16503409, 23109003]
INSR (Insulin receptor) activates [this gene product] [Adhesome, BEL-Large-Corpus, HPRD, KEGG, Li2012, NetworKIN, PhosphoPoint, PhosphoSite, SIGNOR, Wang, dbPTM, iPTMnet, phosphoELM; PMID 10592173, 10635327, 11997497, 10829062, 11239464, 11994282, 12522270, 12604776, 17570479, 9102067, 9525940, 15212693, 15951569]
VAV1 (Proto-oncogene vav) activates (majority of sources) or inhibits [this gene product] [Adhesome, BioGRID, HINT, HPRD, InnateDB, Lit-BM-17, REACH, SIGNOR, SPIKE, Wang; PMID 11313921, 11331248, 16356860, 18835194, 9200440, 12881521, 11133830, 16289966, 19635790, 20940296, 16713569, 23180781, 23331499]
YES1 (Tyrosine-protein kinase Yes) activates [this gene product] [HINT, HPRD, Kinexus, PhosphoNetworks, PhosphoPoint, PhosphoSite, Wang, phosphoELM; PMID 10829062, 35044719, 10092522, 10799548, 10934191, 11239464, 11994282, 11997497, 12522270, 12604776, 9102067, 9525940, 9890970]
MET (Hepatocyte growth factor receptor) acts on [this gene product] [BioGRID, DOMINO, HINT, HPRD, IntAct, KEGG, LMPID, Lit-BM-17, PhosphoPoint, SPIKE; PMID 17533376, 19450681, 35309168, 11894096, 15123609, 18273061, 21163258, 21222362, 25241761, 16397241, 19433454]
SH2B2 (SH2B adapter protein 2) activates (majority of sources) or inhibits [this gene product] [Cui2007, HINT, HPRD, IntAct, KEGG, LMPID, Lit-BM-17, NetPath, SIGNOR, SPIKE, SignaLink3, Wang; PMID 10374881, 11997497, 15031295, 15737992, 18273061, 9233773, 17620296, 9989826, 10854852, 11498022, 23331499]
HCK (Tyrosine-protein kinase HCK) activates [this gene product] [HPRD, HPRD-phos, Lit-BM-17, NetPath, PhosphoNetworks, PhosphoPoint, PhosphoSite, SIGNOR, SPIKE, Wang, iPTMnet, phosphoELM; PMID 10092522, 10799548, 11239464, 11994282, 9890970, 10934191, 12604776, 9525940, 11896602, 8995358]
LYN (Tyrosine-protein kinase Lyn) activates [this gene product] [Adhesome, BioGRID, DIP, HINT, HPRD, InnateDB, Lit-BM-17, NetPath, PhosphoPoint, PhosphoSite, SPIKE, Wang, iPTMnet; PMID 12149655, 12244174, 7721825, 8621719, 8627181, 9160881, 32707033, 7782294, 15190072, 18235045]
CSF1R (Macrophage colony-stimulating factor 1 receptor) acts on [this gene product] [HINT, HPRD, LMPID, Lit-BM-17, PhosphoPoint, Wang; PMID 11847211, 11850825, 15737992, 10025673, 10648820, 7782294]
SORBS1 (Sorbin and SH3 domain-containing protein 1) activates [this gene product] [Adhesome, HPRD, SIGNOR, Wang; PMID 12504111, 12765336, 15128873, 17548467, 9447983, 11001060]
ARHGEF7 (Rho guanine nucleotide exchange factor 7) inhibits [this gene product] [Adhesome, DOMINO, HINT, Lit-BM-17, Wang; PMID 12935897, 14505571, 16407834, 22588125, 23175185]
KIT (Mast/stem cell growth factor receptor Kit) activates [this gene product] [BioGRID, CancerCellMap, HPRD, NetPath, PhosphoPoint, SIGNOR, SPIKE, Wang; PMID 15315962, 25737303, 8950973, 17904548, 9092574]
PIK3CA (Phosphatidylinositol 4,5-bisphosphate 3-kinase catalytic subunit alpha isoform) inhibits [this gene product] [Adhesome; PMID 19380743, 7629144, 8621719, 8641358, 9119889]
BTK (Tyrosine-protein kinase BTK) acts on [this gene product] [BioGRID, HINT, HPRD, Lit-BM-17, NetPath, PhosphoPoint, SPIKE, Wang; PMID 10826882, 7629518, 9408950, 10427990]
PRKCA (Protein kinase C alpha type) activates (majority of sources) or inhibits [this gene product] [Adhesome, HINT, HPRD, Lit-BM-17, NetworKIN, PhosphoPoint, PhosphoSite, SIGNOR, Wang, iPTMnet; PMID 10358153, 11024037, 17570479, 25814554]
BCR (Breakpoint cluster region protein) activates [this gene product] [HINT, Wang; PMID 14725908, 20675402, 8621719]
EPHA2 (Ephrin type-A receptor 2) activates [this gene product] [BioGRID, HPRD, PhosphoPoint, Wang; PMID 12147253, 22509030, 12496371]
FRS2 (Fibroblast growth factor receptor substrate 2) activates [this gene product] [BioGRID, HPRD, SignaLink3; PMID 20038681, 11997436, 23331499]
KDR (Vascular endothelial growth factor receptor 2) acts on [this gene product] [BioGRID, HPRD, PhosphoPoint, REACH, Wang; PMID 20011623, 12649282, 21242968]
PTK2B (Protein-tyrosine kinase 2-beta) activates [this gene product] [Adhesome, HPRD, PhosphoNetworks, PhosphoPoint, SPIKE, Wang; PMID 11149930, 15128873, 16713569]
RET (Proto-oncogene tyrosine-protein kinase receptor Ret) acts on [this gene product] [HINT, HPRD, IntAct, PhosphoPoint, SPIKE; PMID 12727845, 15677445, 28794017]
ABI1 (Abl interactor 1) activates [this gene product] [Adhesome, DOMINO, NetPath, SIGNOR, SPIKE; PMID 17395426, 18594017]
AXL (Tyrosine-protein kinase receptor UFO) acts on [this gene product] [BioGRID, HINT, HPRD, InnateDB, PhosphoPoint; PMID 15958209, 36948698]
BLK (Tyrosine-protein kinase Blk) activates [this gene product] [HINT, HPRD, NetPath, PhosphoPoint, SPIKE, Wang; PMID 8083187, 8621719]
CSK (Tyrosine-protein kinase CSK) acts on [this gene product] [Adhesome, PhosphoPoint; PMID 11149930, 19380743]
ERBB4 (Receptor tyrosine-protein kinase erbB-4) activates [this gene product] [SIGNOR; PMID 16829981, 18793634]
FGR (Tyrosine-protein kinase Fgr) activates [this gene product] [HINT, HPRD, PhosphoNetworks, PhosphoPoint, Wang; PMID 12435267, 7721825]
IRS1 (Insulin receptor substrate 1) activates [this gene product] [Adhesome, BioGRID, Wang; PMID 10854852, 19546233]
ITGA5 (Integrin alpha-5) inhibits [this gene product] [Adhesome; PMID 15728256, 9663390]
LRIG1 (Leucine-rich repeats and immunoglobulin-like domains protein 1) activates [this gene product] [SIGNOR, SignaLink3; PMID 15282549, 23331499]
LTK (Leukocyte tyrosine kinase receptor) activates [this gene product] [HPRD, PhosphoPoint, SIGNOR, SignaLink3; PMID 9223670, 23331499]
PDGFRB (Platelet-derived growth factor receptor beta) acts on [this gene product] [HPRD, Li2012, NetworKIN, PhosphoPoint, Wang; PMID 10514377, 17570479]
PTEN (Phosphatidylinositol 3,4,5-trisphosphate 3-phosphatase and dual-specificity protein phosphatase PTEN) acts on [this gene product] [TCRcuration; PMID 23109003, 23118026]
PTPN6 (Tyrosine-protein phosphatase non-receptor type 6) inhibits [this gene product] [Adhesome, HPRD, Wang; PMID 11157475, 12176909]
PTPRJ (Receptor-type tyrosine-protein phosphatase eta) acts on [this gene product] [DEPOD, SPIKE; PMID 19836242, 19167335]
SPRY1 (Protein sprouty homolog 1) inhibits [this gene product] [BioGRID, Cui2007, SPIKE, Wang; PMID 19915061, 16893902]
TNS4 (Tensin-4) acts on [this gene product] [BioGRID, REACH; PMID 34817293, 23774213]
ARHGEF6 (Rho guanine nucleotide exchange factor 6) inhibits [this gene product] [Adhesome, Wang; PMID 12935897]
ATM (Serine-protein kinase ATM) acts on [this gene product] [PhosphoSite; PMID 31315051]
BIRC6+RPS27A complex activates [this gene product] [SIGNOR; PMID 34199813]
BIRC6+UBA52 complex activates [this gene product] [SIGNOR; PMID 34199813]
BIRC6+UBB complex activates [this gene product] [SIGNOR; PMID 34199813]
BIRC6+UBC complex activates [this gene product] [SIGNOR; PMID 34199813]
CAPN1 (Calpain-1 catalytic subunit) inhibits [this gene product] [Adhesome, HPRD, Wang; PMID 8695851]
CDKL2 (Cyclin-dependent kinase-like 2) acts on [this gene product] [HPRD, PhosphoPoint; PMID 7721825]
EGF (Pro-epidermal growth factor) activates [this gene product] [NetPath, Wang; PMID 19531499]
EPHB6 (Ephrin type-B receptor 6) acts on [this gene product] [HPRD, PhosphoPoint; PMID 11713248]
EPOR (Erythropoietin receptor) activates [this gene product] [HPRD, Wang; PMID 11443118]
INS (Insulin) activates [this gene product] [REACH, Wang; PMID 17049721]
ITK (Tyrosine-protein kinase ITK/TSK) acts on [this gene product] [HPRD, PhosphoPoint, Wang; PMID 8810341]
PRKCQ (Protein kinase C theta type) activates [this gene product] [SIGNOR, Wang; PMID 26284074]
PTK6 (Protein-tyrosine kinase 6) inhibits [this gene product] [Reactome, SIGNOR; PMID 23352614]
PTPN22 (Tyrosine-protein phosphatase non-receptor type 22) inhibits [this gene product] [HPRD, NetPath, SIGNOR, SPIKE, Wang; PMID 10068674]
RPS27A+UBE2A complex activates [this gene product] [SIGNOR; PMID 34199813]
RPS27A+UBE2B complex activates [this gene product] [SIGNOR; PMID 34199813]
RPS27A+UBE2C complex activates [this gene product] [SIGNOR; PMID 34199813]
RPS27A+UBE2D1 complex activates [this gene product] [SIGNOR; PMID 34199813]
RPS27A+UBE2D2 complex activates [this gene product] [SIGNOR; PMID 34199813]
RPS27A+UBE2D3 complex activates [this gene product] [SIGNOR; PMID 34199813]
RPS27A+UBE2D4 complex activates [this gene product] [SIGNOR; PMID 34199813]
RPS27A+UBE2E1 complex activates [this gene product] [SIGNOR; PMID 34199813]
RPS27A+UBE2E2 complex activates [this gene product] [SIGNOR; PMID 34199813]
RPS27A+UBE2E3 complex activates [this gene product] [SIGNOR; PMID 34199813]
RPS27A+UBE2G1 complex activates [this gene product] [SIGNOR; PMID 34199813]
RPS27A+UBE2G2 complex activates [this gene product] [SIGNOR; PMID 34199813]
RPS27A+UBE2H complex activates [this gene product] [SIGNOR; PMID 34199813]
RPS27A+UBE2I complex activates [this gene product] [SIGNOR; PMID 34199813]
RPS27A+UBE2J1 complex activates [this gene product] [SIGNOR; PMID 34199813]
RPS27A+UBE2J2 complex activates [this gene product] [SIGNOR; PMID 34199813]
RPS27A+UBE2K complex activates [this gene product] [SIGNOR; PMID 34199813]
RPS27A+UBE2L3 complex activates [this gene product] [SIGNOR; PMID 34199813]
RPS27A+UBE2L5 complex activates [this gene product] [SIGNOR; PMID 34199813]
RPS27A+UBE2L6 complex activates [this gene product] [SIGNOR; PMID 34199813]
RPS27A+UBE2M complex activates [this gene product] [SIGNOR; PMID 34199813]
RPS27A+UBE2N complex activates [this gene product] [SIGNOR; PMID 34199813]
RPS27A+UBE2NL complex activates [this gene product] [SIGNOR; PMID 34199813]
RPS27A+UBE2Q1 complex activates [this gene product] [SIGNOR; PMID 34199813]
RPS27A+UBE2Q2 complex activates [this gene product] [SIGNOR; PMID 34199813]
RPS27A+UBE2R2 complex activates [this gene product] [SIGNOR; PMID 34199813]
RPS27A+UBE2S complex activates [this gene product] [SIGNOR; PMID 34199813]
RPS27A+UBE2T complex activates [this gene product] [SIGNOR; PMID 34199813]
RPS27A+UBE2U complex activates [this gene product] [SIGNOR; PMID 34199813]
RPS27A+UBE2V1 complex activates [this gene product] [SIGNOR; PMID 34199813]
RPS27A+UBE2V2 complex activates [this gene product] [SIGNOR; PMID 34199813]
RPS27A+UBE2W complex activates [this gene product] [SIGNOR; PMID 34199813]
RPS27A+UBE2Z complex activates [this gene product] [SIGNOR; PMID 34199813]
SH3GLB1 (Endophilin-B1) activates [this gene product] [SIGNOR; PMID 11894095]
SPRY4 (Protein sprouty homolog 4) inhibits [this gene product] [HINT, IntAct, Lit-BM-17, SPIKE, Wang; PMID 18273061]
TGFBR2 (TGF-beta receptor type-2) activates [this gene product] [BioGRID, Wang; PMID 31315051]
TYK2 (Non-receptor tyrosine-protein kinase TYK2) acts on [this gene product] [HPRD, PhosphoPoint; PMID 8780698]
UBA52+UBE2A complex activates [this gene product] [SIGNOR; PMID 34199813]
UBA52+UBE2B complex activates [this gene product] [SIGNOR; PMID 34199813]
UBA52+UBE2C complex activates [this gene product] [SIGNOR; PMID 34199813]
UBA52+UBE2D1 complex activates [this gene product] [SIGNOR; PMID 34199813]
UBA52+UBE2D2 complex activates [this gene product] [SIGNOR; PMID 34199813]
UBA52+UBE2D3 complex activates [this gene product] [SIGNOR; PMID 34199813]
UBA52+UBE2D4 complex activates [this gene product] [SIGNOR; PMID 34199813]
UBA52+UBE2E1 complex activates [this gene product] [SIGNOR; PMID 34199813]
UBA52+UBE2E2 complex activates [this gene product] [SIGNOR; PMID 34199813]
UBA52+UBE2E3 complex activates [this gene product] [SIGNOR; PMID 34199813]
UBA52+UBE2G1 complex activates [this gene product] [SIGNOR; PMID 34199813]
UBA52+UBE2G2 complex activates [this gene product] [SIGNOR; PMID 34199813]
UBA52+UBE2H complex activates [this gene product] [SIGNOR; PMID 34199813]
UBA52+UBE2I complex activates [this gene product] [SIGNOR; PMID 34199813]
UBA52+UBE2J1 complex activates [this gene product] [SIGNOR; PMID 34199813]
UBA52+UBE2J2 complex activates [this gene product] [SIGNOR; PMID 34199813]
UBA52+UBE2K complex activates [this gene product] [SIGNOR; PMID 34199813]
UBA52+UBE2L3 complex activates [this gene product] [SIGNOR; PMID 34199813]
UBA52+UBE2L5 complex activates [this gene product] [SIGNOR; PMID 34199813]
UBA52+UBE2L6 complex activates [this gene product] [SIGNOR; PMID 34199813]
UBA52+UBE2M complex activates [this gene product] [SIGNOR; PMID 34199813]
UBA52+UBE2N complex activates [this gene product] [SIGNOR; PMID 34199813]
UBA52+UBE2NL complex activates [this gene product] [SIGNOR; PMID 34199813]
UBA52+UBE2Q1 complex activates [this gene product] [SIGNOR; PMID 34199813]
UBA52+UBE2Q2 complex activates [this gene product] [SIGNOR; PMID 34199813]
UBA52+UBE2R2 complex activates [this gene product] [SIGNOR; PMID 34199813]
UBA52+UBE2S complex activates [this gene product] [SIGNOR; PMID 34199813]
UBA52+UBE2T complex activates [this gene product] [SIGNOR; PMID 34199813]
UBA52+UBE2U complex activates [this gene product] [SIGNOR; PMID 34199813]
UBA52+UBE2V1 complex activates [this gene product] [SIGNOR; PMID 34199813]
UBA52+UBE2V2 complex activates [this gene product] [SIGNOR; PMID 34199813]
UBA52+UBE2W complex activates [this gene product] [SIGNOR; PMID 34199813]
UBA52+UBE2Z complex activates [this gene product] [SIGNOR; PMID 34199813]
UBASH3B (Ubiquitin-associated and SH3 domain-containing protein B) inhibits [this gene product] [HPRD, SIGNOR; PMID 15159412]
UBB+UBE2A complex activates [this gene product] [SIGNOR; PMID 34199813]
UBB+UBE2B complex activates [this gene product] [SIGNOR; PMID 34199813]
UBB+UBE2C complex activates [this gene product] [SIGNOR; PMID 34199813]
UBB+UBE2D1 complex activates [this gene product] [SIGNOR; PMID 34199813]
UBB+UBE2D2 complex activates [this gene product] [SIGNOR; PMID 34199813]
UBB+UBE2D3 complex activates [this gene product] [SIGNOR; PMID 34199813]
UBB+UBE2D4 complex activates [this gene product] [SIGNOR; PMID 34199813]
UBB+UBE2E1 complex activates [this gene product] [SIGNOR; PMID 34199813]
UBB+UBE2E2 complex activates [this gene product] [SIGNOR; PMID 34199813]
UBB+UBE2E3 complex activates [this gene product] [SIGNOR; PMID 34199813]
UBB+UBE2G1 complex activates [this gene product] [SIGNOR; PMID 34199813]
UBB+UBE2G2 complex activates [this gene product] [SIGNOR; PMID 34199813]
UBB+UBE2H complex activates [this gene product] [SIGNOR; PMID 34199813]
UBB+UBE2I complex activates [this gene product] [SIGNOR; PMID 34199813]
UBB+UBE2J1 complex activates [this gene product] [SIGNOR; PMID 34199813]
UBB+UBE2J2 complex activates [this gene product] [SIGNOR; PMID 34199813]
UBB+UBE2K complex activates [this gene product] [SIGNOR; PMID 34199813]
UBB+UBE2L3 complex activates [this gene product] [SIGNOR; PMID 34199813]
UBB+UBE2L5 complex activates [this gene product] [SIGNOR; PMID 34199813]
UBB+UBE2L6 complex activates [this gene product] [SIGNOR; PMID 34199813]
UBB+UBE2M complex activates [this gene product] [SIGNOR; PMID 34199813]
UBB+UBE2N complex activates [this gene product] [SIGNOR; PMID 34199813]
UBB+UBE2NL complex activates [this gene product] [SIGNOR; PMID 34199813]
UBB+UBE2Q1 complex activates [this gene product] [SIGNOR; PMID 34199813]
UBB+UBE2Q2 complex activates [this gene product] [SIGNOR; PMID 34199813]
UBB+UBE2R2 complex activates [this gene product] [SIGNOR; PMID 34199813]
UBB+UBE2S complex activates [this gene product] [SIGNOR; PMID 34199813]
UBB+UBE2T complex activates [this gene product] [SIGNOR; PMID 34199813]
UBB+UBE2U complex activates [this gene product] [SIGNOR; PMID 34199813]
UBB+UBE2V1 complex activates [this gene product] [SIGNOR; PMID 34199813]
UBB+UBE2V2 complex activates [this gene product] [SIGNOR; PMID 34199813]
UBB+UBE2W complex activates [this gene product] [SIGNOR; PMID 34199813]
UBB+UBE2Z complex activates [this gene product] [SIGNOR; PMID 34199813]
UBC+UBE2A complex activates [this gene product] [SIGNOR; PMID 34199813]
UBC+UBE2B complex activates [this gene product] [SIGNOR; PMID 34199813]
UBC+UBE2C complex activates [this gene product] [SIGNOR; PMID 34199813]
UBC+UBE2D1 complex activates [this gene product] [SIGNOR; PMID 34199813]
UBC+UBE2D2 complex activates [this gene product] [SIGNOR; PMID 34199813]
UBC+UBE2D3 complex activates [this gene product] [SIGNOR; PMID 34199813]
UBC+UBE2D4 complex activates [this gene product] [SIGNOR; PMID 34199813]
UBC+UBE2E1 complex activates [this gene product] [SIGNOR; PMID 34199813]
UBC+UBE2E2 complex activates [this gene product] [SIGNOR; PMID 34199813]
UBC+UBE2E3 complex activates [this gene product] [SIGNOR; PMID 34199813]
UBC+UBE2G1 complex activates [this gene product] [SIGNOR; PMID 34199813]
UBC+UBE2G2 complex activates [this gene product] [SIGNOR; PMID 34199813]
UBC+UBE2H complex activates [this gene product] [SIGNOR; PMID 34199813]
UBC+UBE2I complex activates [this gene product] [SIGNOR; PMID 34199813]
UBC+UBE2J1 complex activates [this gene product] [SIGNOR; PMID 34199813]
UBC+UBE2J2 complex activates [this gene product] [SIGNOR; PMID 34199813]
UBC+UBE2K complex activates [this gene product] [SIGNOR; PMID 34199813]
UBC+UBE2L3 complex activates [this gene product] [SIGNOR; PMID 34199813]
UBC+UBE2L5 complex activates [this gene product] [SIGNOR; PMID 34199813]
UBC+UBE2L6 complex activates [this gene product] [SIGNOR; PMID 34199813]
UBC+UBE2M complex activates [this gene product] [SIGNOR; PMID 34199813]
UBC+UBE2N complex activates [this gene product] [SIGNOR; PMID 34199813]
UBC+UBE2NL complex activates [this gene product] [SIGNOR; PMID 34199813]
UBC+UBE2Q1 complex activates [this gene product] [SIGNOR; PMID 34199813]
UBC+UBE2Q2 complex activates [this gene product] [SIGNOR; PMID 34199813]
UBC+UBE2R2 complex activates [this gene product] [SIGNOR; PMID 34199813]
UBC+UBE2S complex activates [this gene product] [SIGNOR; PMID 34199813]
UBC+UBE2T complex activates [this gene product] [SIGNOR; PMID 34199813]
UBC+UBE2U complex activates [this gene product] [SIGNOR; PMID 34199813]
UBC+UBE2V1 complex activates [this gene product] [SIGNOR; PMID 34199813]
UBC+UBE2V2 complex activates [this gene product] [SIGNOR; PMID 34199813]
UBC+UBE2W complex activates [this gene product] [SIGNOR; PMID 34199813]
UBC+UBE2Z complex activates [this gene product] [SIGNOR; PMID 34199813]
Signalling regulators without a cited paper, each activates [this gene product]: ABL2, AURKB, BMX, CDK4, CDK5, CDK7, DDR2, DYRK2, DYRK4, FASTK, FGFR2, FRK, MAK, MAPK10, MAPK15, MAPKAPK5, NRBP2, PAK4, PAK6, PRKACA, SCYL3, STK16, TBK1, TNNI3K, TYRO3, WEE1 [PhosphoNetworks, Wang]; AKT1, AP2A1, AP2A2, AP2S1, ARAF, CD247, CD3D, CD3E, CD3G, CD4, CDK15, CLK1, CSF1, CSNK1G2, CSNK1G3, EFNA1, EPHA1, EPHA3, EPHA4, EPS15, EPS15L1, FCER1A, FCER1G, HLA-DRA, HLA-DRB1, IFNG, IFNGR1, IL2, IL2RA, IL2RB, IL2RG, IL4, IL4R, JAK1, JAK2, JAK3, LDLRAP1, MS4A2, NEK9, PICALM, PRKCD, PRKCE, PRKCZ, PRKD1, RIPK3, SIK1, STK17A [Wang]
Signalling regulators without a cited paper, each inhibits [this gene product]: CAPN2, SOCS1, SOCS3, SPRY3 [Wang]; KLK3 [KEGG]
FOXP3 (Forkhead box protein P3) regulates transcription of [this gene product] [HTRIdb; PMID 20554955]
hsa-miR-122a;hsa-miR-122 targets the mRNA of [this gene product] [miRTarBase; PMID 33231565]
hsa-miR-124-3p targets the mRNA of [this gene product] [miRTarBase; PMID 27842510]
hsa-miR-150 targets the mRNA of [this gene product] [miRTarBase; PMID 23604034]
hsa-miR-188-3p targets the mRNA of [this gene product] [miRTarBase; PMID 23434382]
hsa-miR-216a-5p targets the mRNA of [this gene product] [miRTarBase; PMID 26206089]
hsa-miR-486 targets the mRNA of [this gene product] [miRTarBase; PMID 31976317]
hsa-miR-98 targets the mRNA of [this gene product] [miRTarBase; PMID 23434382]
Small molecules without a cited paper, each acts on [this gene product]: 118023034, 16222096, 176870, 216239, 3062316, 42611257, 49803313, 60750, 9444, 9829523, 9915743 [CancerDrugsDB]
Phosphorylation at Tyr371 by EGFR [BEL-Large-Corpus, KEA, Li2012, PhosphoSite, REACH; PMID 10635327, 11997497, 11448952, 15212693, 29920512]; INSR [HPRD, KEA, Li2012, PhosphoSite, SIGNOR, dbPTM, phosphoELM; PMID 10635327, 11997497, 15951569]; LYN [PhosphoSite]
Phosphorylation at Ser619 by PRKCA [HPRD, KEA, PhosphoSite, SIGNOR; PMID 11024037]
Phosphorylation at Ser623 by PRKCA [HPRD, KEA, PhosphoSite, SIGNOR; PMID 11024037]
Phosphorylation at Ser639 by PRKCA [HPRD, KEA, PhosphoSite, SIGNOR; PMID 11024037]
Phosphorylation at Thr640 by ATM [PhosphoSite]
Phosphorylation at Ser642 by PRKCA [HPRD, KEA, PhosphoSite, SIGNOR; PMID 11024037]
Phosphorylation at Tyr700 by ABL1 [BEL-Large-Corpus, KEA, Li2012, PhosphoSite, dbPTM; PMID 10829062, 11239464, 11994282, 11997497, 12522270, 9102067, 9525940, 9890970, 15212693, 15556646, 17389395]; EGFR [HPRD, KEA, PhosphoSite, phosphoELM; PMID 11239464, 11994282, 15556646, 16497976, 17389395, 10829062, 11997497, 12522270, 9102067, 9525940]; FYN [HPRD, KEA, PhosphoNetworks, PhosphoSite, phosphoELM; PMID 10829062, 11239464, 11994282, 11997497, 12522270, 17570479, 9102067, 9525940, 9890970]; SYK [HPRD, KEA, Li2012, PhosphoNetworks, PhosphoSite, Sparser, phosphoELM; PMID 10829062, 11239464, 11994282, 11997497, 12522270, 9102067, 9525940, 9890970, 22880054]; YES1 [HPRD, KEA, PhosphoSite, phosphoELM; PMID 10829062, 11239464, 11994282, 11997497, 12522270, 9102067, 9525940, 9890970]; INSR [BEL-Large-Corpus, HPRD, KEA, Li2012, PhosphoSite, SIGNOR, phosphoELM; PMID 10829062, 11239464, 11994282, 11997497, 12522270, 9102067, 9525940, 15212693]; LCK [HPRD, KEA, PhosphoNetworks, PhosphoSite, phosphoELM; PMID 10829062, 11239464, 11994282, 11997497, 12522270, 9102067, 9525940]; SRC [KEA, Li2012; PMID 9890970]
Dephosphorylation at Tyr731 by PTPRJ [DEPOD; PMID 19836242]
Phosphorylation at Tyr731 by FYN [HPRD, KEA, PhosphoNetworks, PhosphoSite, REACH, RLIMS-P, SIGNOR, Sparser, phosphoELM; PMID 10092522, 10799548, 11239464, 11994282, 15556646, 9890970, 10934191, 12604776, 9525940, 19860593, 19904769, 22880054]; SRC [HPRD, KEA, Li2012, PhosphoSite, REACH, Sparser, dbPTM, phosphoELM; PMID 10092522, 10799548, 10934191, 11239464, 11994282, 12604776, 9525940, 9890970, 19861161, 34019873, 14739300]; EGFR [HPRD, KEA, PhosphoSite, RLIMS-P, phosphoELM; PMID 10092522, 10799548, 11239464, 11994282, 9890970, 10934191, 12604776, 9525940, 25301722]; LCK [HPRD, KEA, PhosphoSite, phosphoELM; PMID 10092522, 10799548, 10934191, 11239464, 11994282, 12604776, 17570479, 9525940, 9890970]; YES1 [HPRD, KEA, PhosphoNetworks, PhosphoSite, phosphoELM; PMID 10092522, 10799548, 10934191, 11239464, 11994282, 12604776, 9525940, 9890970]; SYK [HPRD, KEA, PhosphoNetworks, PhosphoSite, phosphoELM; PMID 10092522, 10799548, 10934191, 11239464, 11994282, 12604776, 9525940, 9890970]; HCK [HPRD, KEA, PhosphoNetworks, PhosphoSite, phosphoELM; PMID 10092522, 10799548, 11239464, 11994282, 9890970, 10934191, 12604776, 9525940]
Phosphorylation at Tyr774 by INSR [BEL-Large-Corpus, KEA, Li2012, SIGNOR; PMID 10829062, 11239464, 11994282, 12522270, 12604776, 17570479, 9525940, 11997497, 15212693]; SRC [BEL-Large-Corpus, HPRD, KEA, Li2012, PhosphoSite, Sparser, phosphoELM; PMID 10829062, 11239464, 11994282, 12522270, 12604776, 17570479, 9525940, 15212693, 34019873]; SYK [HPRD, KEA, Li2012, PhosphoNetworks, PhosphoSite, RLIMS-P, phosphoELM; PMID 10829062, 11239464, 11994282, 12522270, 12604776, 9525940, 22880054]; ABL1 [BEL-Large-Corpus, KEA, Li2012, PhosphoSite; PMID 10829062, 11239464, 11994282, 12522270, 12604776, 9525940, 15212693]; FYN [HPRD, KEA, PhosphoSite, phosphoELM; PMID 10829062, 11239464, 11994282, 12522270, 12604776, 9525940]; EGFR [HPRD, KEA, PhosphoSite, phosphoELM; PMID 11239464, 11994282, 15556646, 10829062, 12522270, 12604776]; LCK [HPRD, KEA, PhosphoNetworks, PhosphoSite, phosphoELM; PMID 10829062, 11239464, 11994282, 12522270, 12604776, 9525940]; YES1 [HPRD, KEA, PhosphoSite, phosphoELM; PMID 9525940]
Dephosphorylation at Ser798 by PTPN22 [SIGNOR; PMID 10068674]
Phosphorylation at Ser798 by PTPN22 [SIGNOR; PMID 10068674]
Phosphorylation at Ser866 by ATM [PhosphoSite]
Binding partners, no direction known: ASAP1 [HPRD, SPIKE; PMID 17255943]; BCAR1 [Adhesome, Wang; PMID 8683103]; [this gene product] [BioGRID, HINT, HPRD, Lit-BM-17, NetPath; PMID 17635922, 10078535, 10521482, 15677445, 17679095, 18273061, 18996392, 21163258, 22266821, 22301280, 27609087, 29053960, 31120930, 33617900, 34831026, 8063801, 8995445, 12874286, 23744067, 25784557, 25814554, 10068674, 10570266, 11406619, 11696592, 12803489, 17904548, 18519587, 19531499, 7629518, 8621719, 8626404, 8662998, 8943292, 8950973, 8995358, 9092574, 9129019, 9407100, 9414268, 9461587]; CBLB [BioGRID, NetPath, Wang; PMID 27048651, 15315962, 19531499]; CD2AP [BioGRID, DOMINO, ELM, HINT, HPRD, IntAct, LMPID, Lit-BM-17, SPIKE; PMID 17188587, 11067845, 10679202, 11071869, 12874286, 16228008, 19268472, 12559036, 12618476, 15128873, 17020880, 12672817, 17072306, 22706086, 25036637, 25872741]; CD38 [HINT, Lit-BM-17; PMID 18974118, 19635790]; CD40 [HPRD, InnateDB; PMID 12637493]; CD5 [BioGRID, HPRD; PMID 23376399, 9603468]; CRKL [Adhesome, BioGRID, CancerCellMap, DOMINO, HINT, HPRD, IntAct, Lit-BM-17, NetPath, SPIKE, Wang; PMID 10204582, 10391678, 10907644, 11133830, 12244174, 14604282, 15107835, 15358160, 15556646, 16982329, 18835194, 7545163, 8626543, 8662998, 8978305, 9092574, 9129019, 9162067, 9311917, 9344843, 9461587, 9590251, 9820532, 9851874, 10657627, 24886428, 33961781, 36720192, 8524328, 8621483, 9195915, 25814554, 10608804, 11157475, 11263968, 11399323, 11553620, 16503409, 9988765, 8943292]; DNM2 [Adhesome, Wang; PMID 15872089]; F2RL1 [HPRD, SPIKE; PMID 15708858]; GRAP2 [Lit-BM-17, Wang; PMID 12496419, 25814554]; INPPL1 [Adhesome, HPRD, Wang; PMID 12504111, 15668240, 19380743, 19880507]; ITCH [HPRD, SPIKE; PMID 12226085]; ITSN1 [BioGRID, DOMINO, HINT, IntAct, Lit-BM-17; PMID 16914641, 18654987, 18539136, 21712076]; KHDRBS1 [HPRD, SPIKE, Wang; PMID 9045636, 17145710]; KRT18 [DIP, HPRD; PMID 9367879]; LAT [HPRD, SPIKE, Wang; PMID 8798643, 16713569]; LAT2 [HPRD, NetPath, SPIKE, Wang; PMID 12486104]; LCP2 [HINT, HPRD, SPIKE, Wang; PMID 10204582, 9716598]; MAPK8 [Adhesome, HINT; PMID 11944898, 16982329]; MST1R [BioGRID, Lit-BM-17, SPIKE; PMID 12802274, 16740632, 18273061]; NOTCH1 [BioGRID, HPRD; PMID 11777909, 26052821]; OSTF1 [Adhesome, HPRD, Wang; PMID 15135048]; PTPN11 [Adhesome, HPRD, NetPath, SPIKE; PMID 11157475, 17330819, 18519587]; RAPGEF1 [Adhesome, KEGG, Wang; PMID 10592173, 10608804, 18835194]; SHC1 [Adhesome, CancerCellMap, HINT, HPRD, IntAct, NetPath, SPIKE, Wang; PMID 10025673, 10570290, 15677445, 19380743, 8621719, 8662998, 8950973, 9434624, 9461587, 9541596, 9234717, 19531499, 16713569]; SLA [BioGRID, HPRD; PMID 10449770, 16327786, 18193084]; SLA2 [BioGRID, HINT, HPRD, NetPath, SPIKE, Wang; PMID 11696592, 16623714, 11891219, 17353186, 33617900, 33620036, 12024036]; STAT5A [BioGRID, HPRD, Lit-BM-17; PMID 23533197, 33767425, 12193575, 25814554]
Binding partners, no direction known: TNFRSF11A [HPRD, NetPath; PMID 11406619]; TRAF6 [HINT, HPRD, InnateDB, NetPath; PMID 11406619, 31123462]; UBC [BioGRID, HINT, Lit-BM-17; PMID 23851457, 26548852, 14661060, 15117950, 15273720, 17679095, 18508924, 18596201, 27609087, 28319114]; UBE2D1 [HINT, Wang; PMID 18508924, 18632619, 20675402, 31120930]; UBE2D2 [BioGRID, DIP, HINT, HPRD, IntAct, Lit-BM-17, Wang; PMID 10514377, 22266821, 15117950, 18632619, 18996392, 20675402, 22301280, 24113870, 27609087, 28791635, 29326975, 29643511, 31120930, 33617900, 33627783]; UBE2D3 [HINT, Wang; PMID 20675402, 23799367, 31120930]; UBE2L3 [BioGRID, DIP, HINT, HPRD, Lit-BM-17, SPIKE; PMID 10531381, 10966114, 12234920, 15062086, 18996392, 29643511, 11278816, 16735510]; VAV2 [Adhesome, HINT, HPRD, NetPath, SPIKE, Wang; PMID 11262396, 11313921, 15345594, 20940296, 19531499]; YWHAB [HINT, HPRD, IntAct, Lit-BM-17; PMID 11157475, 24255178, 33961781, 36931259, 9367879, 11697890, 19380743]; YWHAE [HINT, IntAct; PMID 35271311, 36931259, 11697890]; YWHAG [HINT, HPRD, IntAct; PMID 15324660, 33961781, 35271311, 36931259, 11697890]; YWHAH [HINT, IntAct; PMID 33961781, 36931259, 11697890]; YWHAQ [BioGRID, HINT, HPRD, IntAct, NetPath, SPIKE, Wang; PMID 11024037, 15094368, 11697890, 36931259, 8663231, 9092538, 16713569]; YWHAZ [HINT, HPRD, IntAct, Lit-BM-17; PMID 35271311, 36931259, 9367879, 11697890, 20618440, 9632690]

Intercellular roles and location: adhesion, cell adhesion, intracellular, plasma membrane
SIGNOR pathways: Acute Myeloid Leukemia; Glioblastoma Multiforme
NetPath pathways: B cell receptor (BCR); Epidermal growth factor receptor (EGFR); Fibroblast growth factor-1 (FGF1); Interleukin-2 (IL-2); Interleukin-3 (IL-3); Interleukin-4 (IL-4); Interleukin-5 (IL-5); Interleukin-6 (IL-6); Kit Receptor; Notch; Prolactin; Receptor activator of nuclear factor kappa-B ligand (RANKL); T Cell Receptor (TCR)
SignaLink pathways: JAK/STAT; Receptor tyrosine kinase; T-cell receptor

Target: CBL
Identifier: P22681
Protein name: E3 ubiquitin-protein ligase CBL